MNXR99800: reaction in the MetaNetX namespace

Reaction: 4 UDP + L4n4m2masn = 4 UDP-alpha-D-galactose + ((N-acetyl-D-glucosaminyl)4-(alpha-D-mannosyl)2-beta-D-mannosyl-diacetylchitobiosyl)-L-asparagine (protein)
Not balanced or not checked.
Compounds:
- UDP (MNXM1102128; chebi:58223), C9H11N2O12P2, charge -3, SMILES O=C1C=CN([C@@H]2O[C@H](COP(=O)([O-])OP(=O)([O-])[O-])[C@@H](O)[C@H]2O)C(=O)N1
- L4n4m2masn (MNXM162680; biggM:l4n4m2masn)
- UDP-alpha-D-galactose (MNXM1104754; chebi:66914), C15H22N2O17P2, charge -2, SMILES O=C1C=CN([C@@H]2O[C@H](COP(=O)([O-])OP(=O)([O-])O[C@H]3O[C@H](CO)[C@H](O)[C@H](O)[C@H]3O)[C@@H](O)[C@H]2O)C(=O)N1
- ((N-acetyl-D-glucosaminyl)4-(alpha-D-mannosyl)2-beta-D-mannosyl-diacetylchitobiosyl)-L-asparagine (protein) (MNXM9348; biggM:n4m2masn)

The same reaction in each source database:
- BiGG G14N8g: 4 H+ + 4 UDP C9H11N2O12P2 + L4n4m2masn[g] = 4 UDPgalactose + ((N-acetyl-D-glucosaminyl)4-(alpha-D-mannosyl)2-beta-D-mannosyl-diacetylchitobiosyl)-L-asparagine (protein)
